Organism: Yersinia pestis bv. Antiqua (strain Nepal516)

Member: Glycerol-3-phosphate dehydrogenase [NAD(P)+], gene gpsA (YPN_3782), UniProt Q1CD21, EC 1.1.1.94
  dihydroxyacetone phosphate + NADH + H(+) => sn-glycerol 3-phosphate + NAD(+) [RHEA:11092]
  dihydroxyacetone phosphate + NADPH + H(+) => sn-glycerol 3-phosphate + NADP(+) [RHEA:11096]
  Location: Cytoplasm
  Function: Catalyzes the reduction of the glycolytic intermediate dihydroxyacetone phosphate (DHAP) to sn-glycerol 3-phosphate (G3P), the key precursor for phospholipid synthesis.
  Evidence for the pathway: by sequence model

Pathway: glycerophospholipid metabolism (membrane lipid metabolism) in Yersinia pestis bv. Antiqua (strain Nepal516).
